Mannitol Utilization (SEED subsystem)

A scenario is the conversion of a defined substrate into a defined product. Each reaction list is pooled over the scenarios named above it and their alternative paths, so a single conversion may use only some of its reactions.

Scenario: Mannitol1P to Fructose6P
  NAD + D-mannitol, 1-(dihydrogenphosphate) <=> NADH + H+ + beta-D-Fructose 6-phosphate (EC 1.1.1.17)